Regulon: HpxR regulon
Species: Ralstonia eutropha H16
Database: RegPrecise 3
Biological process: Xanthine utilization
Effector: Xanthine
Regulator family: LacI
Regulator locus tag: H16_B0864
Regulog: HpxR - Ralstonia
Regulator type: Transcription factor
Regulation mode: repressor
Size: 3 genes in 1 operons
Method: comparative genomics reconstruction; positions are relative to the first gene's start codon

Regulated operons:
Operon uraA-COG0402-PF01925
  Site: TTACCAAAACGTTTTTGTTT at -119 (score 6.7)
  uraA (H16_B0861): Xanthine/uracil permease
  COG0402 (H16_B0862): Cytosine deaminase and related metal-dependent hydrolases
  PF01925 (H16_B0863): Protein of unknown function DUF81
